N-(oxo-5,6-dihydrophenanthridin-2-yl)-N,N-dimethylacetamide hydrochloride (part 3 of 4)
Homo sapiens, Comparative Toxicogenomics Database, MeSH C434926

- [N-(oxo-5,6-dihydrophenanthridin-2-yl)-N,N-dimethylacetamide hydrochloride affects the susceptibility to Cisplatin] which results in decreased lipid oxidation, in Kidney Tubules, Proximal, Epithelial Cells, Cell Line, Transformed (PMID 27722009)
- [[N-(oxo-5,6-dihydrophenanthridin-2-yl)-N,N-dimethylacetamide hydrochloride affects the susceptibility to Cisplatin] which results in decreased lipid oxidation] which results in decreased abundance of Lipid Peroxides, in Kidney Tubules, Proximal, Epithelial Cells, Cell Line, Transformed (PMID 27722009)
- SIRT3 protein promotes the reaction [[N-(oxo-5,6-dihydrophenanthridin-2-yl)-N,N-dimethylacetamide hydrochloride affects the susceptibility to Cisplatin] which results in decreased lipid oxidation], in Kidney Tubules, Proximal, Epithelial Cells, Cell Line, Transformed (PMID 27722009)
- SIRT3 protein promotes the reaction [[[N-(oxo-5,6-dihydrophenanthridin-2-yl)-N,N-dimethylacetamide hydrochloride affects the susceptibility to Cisplatin] which results in decreased lipid oxidation] which results in decreased abundance of Lipid Peroxides], in Kidney Tubules, Proximal, Epithelial Cells, Cell Line, Transformed (PMID 27722009)
- N-(oxo-5,6-dihydrophenanthridin-2-yl)-N,N-dimethylacetamide hydrochloride inhibits the reaction [Methylnitronitrosoguanidine results in decreased maintenance of protein location in mitochondrion], in HeLa Cells (PMID 17828454)
- N-(oxo-5,6-dihydrophenanthridin-2-yl)-N,N-dimethylacetamide hydrochloride inhibits the reaction [[Methylnitronitrosoguanidine results in decreased maintenance of protein location in mitochondrion] which affects the localization of AIFM1 protein], in HeLa Cells (PMID 17828454)
- N-(oxo-5,6-dihydrophenanthridin-2-yl)-N,N-dimethylacetamide hydrochloride inhibits the reaction [N-acetylsphingosine results in decreased maintenance of protein location in mitochondrion], in Neural Stem Cells, Cell Line, Tumor (PMID 24420784)
- N-(oxo-5,6-dihydrophenanthridin-2-yl)-N,N-dimethylacetamide hydrochloride inhibits the reaction [[N-acetylsphingosine results in decreased maintenance of protein location in mitochondrion] which affects the localization of AIFM1 protein], in Neural Stem Cells, Cell Line, Tumor (PMID 24420784)
- U 0126 inhibits the reaction [N-(oxo-5,6-dihydrophenanthridin-2-yl)-N,N-dimethylacetamide hydrochloride inhibits the reaction [Methylnitronitrosoguanidine results in decreased maintenance of protein location in mitochondrion]], in HeLa Cells (PMID 17828454)
- U 0126 inhibits the reaction [N-(oxo-5,6-dihydrophenanthridin-2-yl)-N,N-dimethylacetamide hydrochloride inhibits the reaction [[Methylnitronitrosoguanidine results in decreased maintenance of protein location in mitochondrion] which affects the localization of AIFM1 protein]], in HeLa Cells (PMID 17828454)
- N-(oxo-5,6-dihydrophenanthridin-2-yl)-N,N-dimethylacetamide hydrochloride promotes the reaction [[Cisplatin results in increased negative regulation of mitotic cell cycle] which results in increased mitotic S phase], in HeLa Cells (PMID 31303961)
- N-(oxo-5,6-dihydrophenanthridin-2-yl)-N,N-dimethylacetamide hydrochloride promotes the reaction [[Cisplatin results in increased negative regulation of mitotic cell cycle] which results in increased mitotic S phase], in Cervix Uteri, Cell Line, Transformed (PMID 31303961)
- N-(oxo-5,6-dihydrophenanthridin-2-yl)-N,N-dimethylacetamide hydrochloride results in decreased mitotic spindle organization, in Mammary Glands, Human, Cell Line, Tumor, Cell Nucleus (PMID 28209915)
- N-(oxo-5,6-dihydrophenanthridin-2-yl)-N,N-dimethylacetamide hydrochloride results in decreased mitotic spindle organization, in Breast, Cell Line, Tumor (PMID 26177331)
- N-(oxo-5,6-dihydrophenanthridin-2-yl)-N,N-dimethylacetamide hydrochloride results in decreased mitotic spindle pole body duplication, in Mammary Glands, Human, Cell Line, Tumor, Cell Nucleus (PMID 28209915)
- N-(oxo-5,6-dihydrophenanthridin-2-yl)-N,N-dimethylacetamide hydrochloride results in decreased mitotic spindle pole body organization, in Mammary Glands, Human, Cell Line, Tumor, Cell Nucleus (PMID 28209915)
- 2-(4-morpholinyl)-8-phenyl-4H-1-benzopyran-4-one inhibits the reaction [[N-(oxo-5,6-dihydrophenanthridin-2-yl)-N,N-dimethylacetamide hydrochloride co-treated with Paclitaxel] results in decreased NAD biosynthetic process], in Urinary Bladder, Cell Line, Tumor, Cell Nucleus (PMID 19426673)
- 2-(4-morpholinyl)-8-phenyl-4H-1-benzopyran-4-one inhibits the reaction [[N-(oxo-5,6-dihydrophenanthridin-2-yl)-N,N-dimethylacetamide hydrochloride co-treated with Paclitaxel] results in decreased NAD biosynthetic process], in HeLa Cells (PMID 19426673)
- [N-(oxo-5,6-dihydrophenanthridin-2-yl)-N,N-dimethylacetamide hydrochloride co-treated with Paclitaxel] results in decreased NAD biosynthetic process, in Urinary Bladder, Cell Line, Tumor, Cell Nucleus (PMID 19426673)
- [N-(oxo-5,6-dihydrophenanthridin-2-yl)-N,N-dimethylacetamide hydrochloride co-treated with Paclitaxel] results in decreased NAD biosynthetic process, in HeLa Cells (PMID 19426673)
- N-(oxo-5,6-dihydrophenanthridin-2-yl)-N,N-dimethylacetamide hydrochloride inhibits the reaction [Glucose results in decreased NAD biosynthetic process], in Hep G2 Cells, Intracellular Space (PMID 21031461)
- N-(oxo-5,6-dihydrophenanthridin-2-yl)-N,N-dimethylacetamide hydrochloride inhibits the reaction [Oleic Acid results in decreased NAD biosynthetic process], in Hep G2 Cells, Intracellular Space (PMID 25536389)
- N-(oxo-5,6-dihydrophenanthridin-2-yl)-N,N-dimethylacetamide hydrochloride inhibits the reaction [Ropivacaine results in decreased NAD biosynthetic process], in Neurons, Cell Line, Tumor, Intracellular Space (PMID 28079261)
- N-(oxo-5,6-dihydrophenanthridin-2-yl)-N,N-dimethylacetamide hydrochloride inhibits the reaction [Cisplatin results in increased NAD metabolic process], in Kidney Tubules, Proximal, Epithelial Cells, Cell Line, Transformed (PMID 27722009)
- N-(oxo-5,6-dihydrophenanthridin-2-yl)-N,N-dimethylacetamide hydrochloride inhibits the reaction [[Cisplatin results in increased NAD metabolic process] which results in decreased abundance of NAD], in Kidney Tubules, Proximal, Epithelial Cells, Cell Line, Transformed (PMID 27722009)
- N-(oxo-5,6-dihydrophenanthridin-2-yl)-N,N-dimethylacetamide hydrochloride inhibits the reaction [Cisplatin results in increased necrotic cell death], in Kidney Tubules, Proximal, Cell Line (PMID 25806124)
- N-(oxo-5,6-dihydrophenanthridin-2-yl)-N,N-dimethylacetamide hydrochloride promotes the reaction [PLAT protein inhibits the reaction [F2 protein results in increased negative regulation of blood circulation]], in Cerebral Cortex (PMID 29651748)
- N-(oxo-5,6-dihydrophenanthridin-2-yl)-N,N-dimethylacetamide hydrochloride inhibits the reaction [Hydrogen Peroxide results in increased negative regulation of cell migration], in Endothelial Progenitor Cells, Cells, Cultured (PMID 30139380)
- SIRT1 protein promotes the reaction [N-(oxo-5,6-dihydrophenanthridin-2-yl)-N,N-dimethylacetamide hydrochloride inhibits the reaction [Hydrogen Peroxide results in increased negative regulation of cell migration]], in Endothelial Progenitor Cells, Cells, Cultured (PMID 30139380)
- [[Melphalan results in decreased response to antineoplastic agent] which results in decreased susceptibility to N-(oxo-5,6-dihydrophenanthridin-2-yl)-N,N-dimethylacetamide hydrochloride] which results in decreased negative regulation of cell population proliferation, in Myeloid Progenitor Cells, Cell Line, Tumor (PMID 25351371)
- N-(oxo-5,6-dihydrophenanthridin-2-yl)-N,N-dimethylacetamide hydrochloride inhibits the reaction [Chromones analog results in increased negative regulation of cell population proliferation], in Hep G2 Cells (PMID 22583868)
- N-(oxo-5,6-dihydrophenanthridin-2-yl)-N,N-dimethylacetamide hydrochloride inhibits the reaction [Hydrogen Peroxide results in increased negative regulation of cell population proliferation], in Endothelial Progenitor Cells, Cells, Cultured (PMID 30139380)
- N-(oxo-5,6-dihydrophenanthridin-2-yl)-N,N-dimethylacetamide hydrochloride inhibits the reaction [Hydrogen Peroxide results in increased negative regulation of cell population proliferation], in Human Umbilical Vein Endothelial Cells (PMID 18239155)
- N-(oxo-5,6-dihydrophenanthridin-2-yl)-N,N-dimethylacetamide hydrochloride inhibits the reaction [[Lipopolysaccharides co-treated with IFNG protein] results in increased negative regulation of cell population proliferation], in Microglia, Cell Line, Tumor (PMID 23011206)
- [N-(oxo-5,6-dihydrophenanthridin-2-yl)-N,N-dimethylacetamide hydrochloride inhibits the reaction [Melphalan results in decreased susceptibility to Melphalan]] which results in increased negative regulation of cell population proliferation, in Myeloid Progenitor Cells, Cell Line, Tumor (PMID 25351371)
- N-(oxo-5,6-dihydrophenanthridin-2-yl)-N,N-dimethylacetamide hydrochloride inhibits the reaction [N-acetylsphingosine results in increased negative regulation of cell population proliferation], in Neural Stem Cells, Cell Line, Tumor (PMID 24420784)
- N-(oxo-5,6-dihydrophenanthridin-2-yl)-N,N-dimethylacetamide hydrochloride inhibits the reaction [Peroxynitrous Acid results in increased negative regulation of cell population proliferation], in Human Umbilical Vein Endothelial Cells (PMID 18239155)
- N-(oxo-5,6-dihydrophenanthridin-2-yl)-N,N-dimethylacetamide hydrochloride promotes the reaction [Camptothecin results in increased negative regulation of cell population proliferation], in MCF-7 Cells (PMID 23376119)
- N-(oxo-5,6-dihydrophenanthridin-2-yl)-N,N-dimethylacetamide hydrochloride promotes the reaction [Cisplatin results in increased negative regulation of cell population proliferation], in Hep G2 Cells (PMID 18695907)
- N-(oxo-5,6-dihydrophenanthridin-2-yl)-N,N-dimethylacetamide hydrochloride promotes the reaction [Vorinostat results in increased negative regulation of cell population proliferation], in Liver, Cell Line, Tumor (PMID 26223923)
- N-(oxo-5,6-dihydrophenanthridin-2-yl)-N,N-dimethylacetamide hydrochloride promotes the reaction [Vorinostat results in increased negative regulation of cell population proliferation], in HL-60 Cells (PMID 24692719)
- N-(oxo-5,6-dihydrophenanthridin-2-yl)-N,N-dimethylacetamide hydrochloride promotes the reaction [Vorinostat results in increased negative regulation of cell population proliferation], in K562 Cells (PMID 24692719)
- N-(oxo-5,6-dihydrophenanthridin-2-yl)-N,N-dimethylacetamide hydrochloride promotes the reaction [Vorinostat results in increased negative regulation of cell population proliferation], in Precursor Cells, T-Lymphoid, Cell Line, Tumor (PMID 24692719)
- N-(oxo-5,6-dihydrophenanthridin-2-yl)-N,N-dimethylacetamide hydrochloride results in increased negative regulation of cell population proliferation, in Myeloid Progenitor Cells, Cell Line, Tumor (PMID 25995744)
- N-(oxo-5,6-dihydrophenanthridin-2-yl)-N,N-dimethylacetamide hydrochloride results in increased negative regulation of cell population proliferation, in Liver, Cell Line, Tumor (PMID 18695907, 26223923)
- N-(oxo-5,6-dihydrophenanthridin-2-yl)-N,N-dimethylacetamide hydrochloride results in increased negative regulation of cell population proliferation, in Mammary Glands, Human, Cell Line, Tumor (PMID 23376119)
- SIRT1 protein promotes the reaction [N-(oxo-5,6-dihydrophenanthridin-2-yl)-N,N-dimethylacetamide hydrochloride inhibits the reaction [Hydrogen Peroxide results in increased negative regulation of cell population proliferation]], in Endothelial Progenitor Cells, Cells, Cultured (PMID 30139380)
- Vorinostat promotes the reaction [N-(oxo-5,6-dihydrophenanthridin-2-yl)-N,N-dimethylacetamide hydrochloride results in increased negative regulation of cell population proliferation], in Liver, Cell Line, Tumor (PMID 26223923)
- N-(oxo-5,6-dihydrophenanthridin-2-yl)-N,N-dimethylacetamide hydrochloride results in increased negative regulation of DNA repair, in Myeloid Progenitor Cells, Cell Line, Tumor (PMID 24928009)
- N-(oxo-5,6-dihydrophenanthridin-2-yl)-N,N-dimethylacetamide hydrochloride inhibits the reaction [Hydrogen Peroxide results in increased negative regulation of endothelial tube morphogenesis], in Endothelial Progenitor Cells, Cells, Cultured (PMID 30139380)
- N-(oxo-5,6-dihydrophenanthridin-2-yl)-N,N-dimethylacetamide hydrochloride results in increased negative regulation of endothelial tube morphogenesis, in Human Umbilical Vein Endothelial Cells (PMID 18575783)
- SIRT1 protein promotes the reaction [N-(oxo-5,6-dihydrophenanthridin-2-yl)-N,N-dimethylacetamide hydrochloride inhibits the reaction [Hydrogen Peroxide results in increased negative regulation of endothelial tube morphogenesis]], in Endothelial Progenitor Cells, Cells, Cultured (PMID 30139380)
- ATR protein promotes the reaction [N-(oxo-5,6-dihydrophenanthridin-2-yl)-N,N-dimethylacetamide hydrochloride results in increased negative regulation of G2/M transition of mitotic cell cycle], in HeLa Cells (PMID 21840268)
- Caffeine inhibits the reaction [N-(oxo-5,6-dihydrophenanthridin-2-yl)-N,N-dimethylacetamide hydrochloride results in increased negative regulation of G2/M transition of mitotic cell cycle], in HeLa Cells (PMID 21840268)
- Caffeine inhibits the reaction [N-(oxo-5,6-dihydrophenanthridin-2-yl)-N,N-dimethylacetamide hydrochloride results in increased negative regulation of G2/M transition of mitotic cell cycle], in MCF-7 Cells (PMID 21840268)
- Caffeine inhibits the reaction [N-(oxo-5,6-dihydrophenanthridin-2-yl)-N,N-dimethylacetamide hydrochloride results in increased negative regulation of G2/M transition of mitotic cell cycle], in Lung, Cell Line, Tumor (PMID 21840268)
- CDKN1A protein promotes the reaction [N-(oxo-5,6-dihydrophenanthridin-2-yl)-N,N-dimethylacetamide hydrochloride results in increased negative regulation of G2/M transition of mitotic cell cycle], in MCF-7 Cells (PMID 21840268)
- N-(oxo-5,6-dihydrophenanthridin-2-yl)-N,N-dimethylacetamide hydrochloride promotes the reaction [Topotecan results in increased negative regulation of G2/M transition of mitotic cell cycle], in MCF-7 Cells (PMID 23376119)
- N-(oxo-5,6-dihydrophenanthridin-2-yl)-N,N-dimethylacetamide hydrochloride results in increased negative regulation of G2/M transition of mitotic cell cycle, in MCF-7 Cells (PMID 21840268, 23376119)
- N-(oxo-5,6-dihydrophenanthridin-2-yl)-N,N-dimethylacetamide hydrochloride results in increased negative regulation of G2/M transition of mitotic cell cycle, in HeLa Cells (PMID 21840268)
- N-(oxo-5,6-dihydrophenanthridin-2-yl)-N,N-dimethylacetamide hydrochloride results in increased negative regulation of G2/M transition of mitotic cell cycle, in Lung, Cell Line, Tumor (PMID 21840268)
- PARP1 protein promotes the reaction [Caffeine inhibits the reaction [N-(oxo-5,6-dihydrophenanthridin-2-yl)-N,N-dimethylacetamide hydrochloride results in increased negative regulation of G2/M transition of mitotic cell cycle]], in HeLa Cells (PMID 21840268)
- PARP1 protein promotes the reaction [CDKN1A protein promotes the reaction [N-(oxo-5,6-dihydrophenanthridin-2-yl)-N,N-dimethylacetamide hydrochloride results in increased negative regulation of G2/M transition of mitotic cell cycle]], in HeLa Cells (PMID 21840268)
- [PARP1 protein results in decreased susceptibility to 7-hydroxystaurosporine] promotes the reaction [N-(oxo-5,6-dihydrophenanthridin-2-yl)-N,N-dimethylacetamide hydrochloride results in increased negative regulation of G2/M transition of mitotic cell cycle], in MCF-7 Cells (PMID 21840268)
- Topotecan promotes the reaction [N-(oxo-5,6-dihydrophenanthridin-2-yl)-N,N-dimethylacetamide hydrochloride results in increased negative regulation of G2/M transition of mitotic cell cycle], in MCF-7 Cells (PMID 23376119)
- N-(oxo-5,6-dihydrophenanthridin-2-yl)-N,N-dimethylacetamide hydrochloride inhibits the reaction [Cisplatin results in increased negative regulation of glutathione peroxidase activity], in Kidney Tubules, Proximal, Epithelial Cells, Cell Line, Transformed (PMID 27722009)
- SIRT3 protein promotes the reaction [N-(oxo-5,6-dihydrophenanthridin-2-yl)-N,N-dimethylacetamide hydrochloride inhibits the reaction [Cisplatin results in increased negative regulation of glutathione peroxidase activity]], in Kidney Tubules, Proximal, Epithelial Cells, Cell Line, Transformed (PMID 27722009)
- N-(oxo-5,6-dihydrophenanthridin-2-yl)-N,N-dimethylacetamide hydrochloride inhibits the reaction [Hydrogen Peroxide results in increased negative regulation of lysosome organization], in Neural Stem Cells, Cell Line, Tumor, Lysosomes (PMID 30229906)
- N-(oxo-5,6-dihydrophenanthridin-2-yl)-N,N-dimethylacetamide hydrochloride inhibits the reaction [[Hydrogen Peroxide results in increased negative regulation of lysosome organization] which results in increased negative regulation of sequestering of zinc ion], in Neural Stem Cells, Cell Line, Tumor, Lysosomes (PMID 30229906)
- N-(oxo-5,6-dihydrophenanthridin-2-yl)-N,N-dimethylacetamide hydrochloride promotes the reaction [Vorinostat results in increased negative regulation of mitochondrial membrane potential], in HL-60 Cells (PMID 24692719)
- N-(oxo-5,6-dihydrophenanthridin-2-yl)-N,N-dimethylacetamide hydrochloride promotes the reaction [Vorinostat results in increased negative regulation of mitochondrial membrane potential], in K562 Cells (PMID 24692719)
- N-(oxo-5,6-dihydrophenanthridin-2-yl)-N,N-dimethylacetamide hydrochloride promotes the reaction [Vorinostat results in increased negative regulation of mitochondrial membrane potential], in Precursor Cells, T-Lymphoid, Cell Line, Tumor (PMID 24692719)
- N-(oxo-5,6-dihydrophenanthridin-2-yl)-N,N-dimethylacetamide hydrochloride inhibits the reaction [bafilomycin A1 results in increased negative regulation of mitochondrion organization], in Neural Stem Cells, Cell Line, Tumor, Mitochondria (PMID 30229906)
- N-(oxo-5,6-dihydrophenanthridin-2-yl)-N,N-dimethylacetamide hydrochloride inhibits the reaction [Hydrogen Peroxide results in increased negative regulation of mitochondrion organization], in Neural Stem Cells, Cell Line, Tumor, Mitochondria (PMID 30229906)
- N-(oxo-5,6-dihydrophenanthridin-2-yl)-N,N-dimethylacetamide hydrochloride affects negative regulation of mitotic cell cycle, in MCF-7 Cells (PMID 21840268)
- N-(oxo-5,6-dihydrophenanthridin-2-yl)-N,N-dimethylacetamide hydrochloride promotes the reaction [Melphalan results in increased negative regulation of mitotic cell cycle], in Myeloid Progenitor Cells, Cell Line, Tumor (PMID 25995744)
- N-(oxo-5,6-dihydrophenanthridin-2-yl)-N,N-dimethylacetamide hydrochloride promotes the reaction [Vorinostat results in increased negative regulation of mitotic cell cycle], in HL-60 Cells (PMID 24692719)
- N-(oxo-5,6-dihydrophenanthridin-2-yl)-N,N-dimethylacetamide hydrochloride promotes the reaction [Vorinostat results in increased negative regulation of mitotic cell cycle], in K562 Cells (PMID 24692719)
- N-(oxo-5,6-dihydrophenanthridin-2-yl)-N,N-dimethylacetamide hydrochloride promotes the reaction [Vorinostat results in increased negative regulation of mitotic cell cycle], in Precursor Cells, T-Lymphoid, Cell Line, Tumor (PMID 24692719)
- N-(oxo-5,6-dihydrophenanthridin-2-yl)-N,N-dimethylacetamide hydrochloride results in increased negative regulation of mitotic cell cycle, in Pancreas, Cell Line, Tumor (PMID 31692907)
- N-(oxo-5,6-dihydrophenanthridin-2-yl)-N,N-dimethylacetamide hydrochloride results in increased negative regulation of mitotic cell cycle, in Hep G2 Cells (PMID 22583868)
- N-(oxo-5,6-dihydrophenanthridin-2-yl)-N,N-dimethylacetamide hydrochloride results in increased negative regulation of mitotic cell cycle, in Bone and Bones, Cell Line, Tumor (PMID 21840268)
- N-(oxo-5,6-dihydrophenanthridin-2-yl)-N,N-dimethylacetamide hydrochloride results in increased negative regulation of mitotic cell cycle, in Skin, Fibroblasts, Cells, Cultured (PMID 21840268)
- N-(oxo-5,6-dihydrophenanthridin-2-yl)-N,N-dimethylacetamide hydrochloride results in increased negative regulation of mitotic cell cycle, in T-Lymphocytes, Cell Line, Transformed (PMID 26497583)
- [TNFSF10 protein co-treated with N-(oxo-5,6-dihydrophenanthridin-2-yl)-N,N-dimethylacetamide hydrochloride] results in increased negative regulation of mitotic cell cycle, in Astrocytes, Cell Line, Tumor (PMID 25531448)
- N-(oxo-5,6-dihydrophenanthridin-2-yl)-N,N-dimethylacetamide hydrochloride results in increased negative regulation of NAD metabolic process, in Hep G2 Cells (PMID 29317476)
- [N-(oxo-5,6-dihydrophenanthridin-2-yl)-N,N-dimethylacetamide hydrochloride results in increased negative regulation of NAD metabolic process] which results in increased abundance of NAD, in Hep G2 Cells (PMID 29317476)
- [N-(oxo-5,6-dihydrophenanthridin-2-yl)-N,N-dimethylacetamide hydrochloride affects the susceptibility to Cisplatin] which results in increased negative regulation of necrotic cell death, in Kidney Tubules, Proximal, Epithelial Cells, Cell Line, Transformed (PMID 27722009)
- SIRT3 protein promotes the reaction [[N-(oxo-5,6-dihydrophenanthridin-2-yl)-N,N-dimethylacetamide hydrochloride affects the susceptibility to Cisplatin] which results in increased negative regulation of necrotic cell death], in Kidney Tubules, Proximal, Epithelial Cells, Cell Line, Transformed (PMID 27722009)
- N-(oxo-5,6-dihydrophenanthridin-2-yl)-N,N-dimethylacetamide hydrochloride inhibits the reaction [Cisplatin results in increased negative regulation of superoxide dismutase activity], in Kidney Tubules, Proximal, Epithelial Cells, Cell Line, Transformed (PMID 27722009)
- SIRT3 protein promotes the reaction [N-(oxo-5,6-dihydrophenanthridin-2-yl)-N,N-dimethylacetamide hydrochloride inhibits the reaction [Cisplatin results in increased negative regulation of superoxide dismutase activity]], in Kidney Tubules, Proximal, Epithelial Cells, Cell Line, Transformed (PMID 27722009)
- N-(oxo-5,6-dihydrophenanthridin-2-yl)-N,N-dimethylacetamide hydrochloride results in increased negative regulation of vascular endothelial cell proliferation, in Human Umbilical Vein Endothelial Cells (PMID 18575783)
- N-(oxo-5,6-dihydrophenanthridin-2-yl)-N,N-dimethylacetamide hydrochloride inhibits the reaction [[Glucose results in increased peptidyl-tyrosine modification] which results in increased abundance of 3-nitrotyrosine], in Human Umbilical Vein Endothelial Cells (PMID 15304054)
- [N-(oxo-5,6-dihydrophenanthridin-2-yl)-N,N-dimethylacetamide hydrochloride co-treated with Topotecan] results in increased positive regulation of apoptotic process, in MCF-7 Cells (PMID 23376119)
- [N-(oxo-5,6-dihydrophenanthridin-2-yl)-N,N-dimethylacetamide hydrochloride co-treated with Vorinostat] results in increased positive regulation of apoptotic process, in Hep G2 Cells (PMID 26223923)
- [N-(oxo-5,6-dihydrophenanthridin-2-yl)-N,N-dimethylacetamide hydrochloride inhibits the reaction [Melphalan results in decreased susceptibility to Melphalan]] which results in increased positive regulation of apoptotic process, in Myeloid Progenitor Cells, Cell Line, Tumor (PMID 25351371)
- N-(oxo-5,6-dihydrophenanthridin-2-yl)-N,N-dimethylacetamide hydrochloride inhibits the reaction [N-acetylsphingosine results in increased positive regulation of apoptotic process], in Neural Stem Cells, Cell Line, Tumor (PMID 24420784)
- N-(oxo-5,6-dihydrophenanthridin-2-yl)-N,N-dimethylacetamide hydrochloride promotes the reaction [benzyloxycarbonylvalyl-alanyl-aspartyl fluoromethyl ketone inhibits the reaction [2,3,5-(triglutathion-S-yl)hydroquinone results in increased positive regulation of apoptotic process]], in HL-60 Cells (PMID 22523229)
- N-(oxo-5,6-dihydrophenanthridin-2-yl)-N,N-dimethylacetamide hydrochloride promotes the reaction [[Dexamethasone co-treated with ascorbate-2-phosphate co-treated with beta-glycerophosphoric acid co-treated with Cholecalciferol] results in increased positive regulation of apoptotic process], in Chorion, Mesenchymal Stem Cells, Cells, Cultured (PMID 22940495)
- N-(oxo-5,6-dihydrophenanthridin-2-yl)-N,N-dimethylacetamide hydrochloride promotes the reaction [Melphalan results in increased positive regulation of apoptotic process], in Myeloid Progenitor Cells, Cell Line, Tumor (PMID 24928009, 25995744)
- N-(oxo-5,6-dihydrophenanthridin-2-yl)-N,N-dimethylacetamide hydrochloride promotes the reaction [Vorinostat results in increased positive regulation of apoptotic process], in HL-60 Cells (PMID 24692719)
- N-(oxo-5,6-dihydrophenanthridin-2-yl)-N,N-dimethylacetamide hydrochloride promotes the reaction [Vorinostat results in increased positive regulation of apoptotic process], in K562 Cells (PMID 24692719)
- N-(oxo-5,6-dihydrophenanthridin-2-yl)-N,N-dimethylacetamide hydrochloride promotes the reaction [Vorinostat results in increased positive regulation of apoptotic process], in Precursor Cells, T-Lymphoid, Cell Line, Tumor (PMID 24692719)
- N-(oxo-5,6-dihydrophenanthridin-2-yl)-N,N-dimethylacetamide hydrochloride results in increased positive regulation of apoptotic process, in Hep G2 Cells (PMID 18695907)
- N-(oxo-5,6-dihydrophenanthridin-2-yl)-N,N-dimethylacetamide hydrochloride results in increased positive regulation of apoptotic process, in Mammary Glands, Human, Cell Line, Tumor (PMID 20798217)
- N-(oxo-5,6-dihydrophenanthridin-2-yl)-N,N-dimethylacetamide hydrochloride inhibits the reaction [[Dexamethasone co-treated with ascorbate-2-phosphate co-treated with beta-glycerophosphoric acid co-treated with Cholecalciferol] results in increased positive regulation of biomineral tissue development], in Chorion, Mesenchymal Stem Cells, Cells, Cultured (PMID 22940495)
- N-(oxo-5,6-dihydrophenanthridin-2-yl)-N,N-dimethylacetamide hydrochloride inhibits the reaction [1-hydroxy-2-oxo-3,3-bis(2-aminoethyl)-1-triazene results in increased positive regulation of blood vessel endothelial cell migration], in Human Umbilical Vein Endothelial Cells (PMID 18575783)
- N-(oxo-5,6-dihydrophenanthridin-2-yl)-N,N-dimethylacetamide hydrochloride inhibits the reaction [3-(4-Amino-5-cyclopropylpyrimidine-2-yl)-1-(2-fluorobenzyl)-1H-pyrazolo(3,4-b)pyridine results in increased positive regulation of blood vessel endothelial cell migration], in Human Umbilical Vein Endothelial Cells (PMID 18575783)
- N-(oxo-5,6-dihydrophenanthridin-2-yl)-N,N-dimethylacetamide hydrochloride inhibits the reaction [VEGFA protein results in increased positive regulation of blood vessel endothelial cell migration], in Human Umbilical Vein Endothelial Cells (PMID 18575783)
- MST 312 promotes the reaction [N-(oxo-5,6-dihydrophenanthridin-2-yl)-N,N-dimethylacetamide hydrochloride results in increased positive regulation of cell death], in Mammary Glands, Human, Cell Line, Tumor (PMID 26022559)
- N-(oxo-5,6-dihydrophenanthridin-2-yl)-N,N-dimethylacetamide hydrochloride inhibits the reaction [Hydrogen Peroxide results in increased positive regulation of cell death], in Neural Stem Cells, Cell Line, Tumor, Mitochondria (PMID 30229906)
- N-(oxo-5,6-dihydrophenanthridin-2-yl)-N,N-dimethylacetamide hydrochloride promotes the reaction [Doxorubicin results in increased positive regulation of cell death], in HeLa Cells (PMID 22293659)
- N-(oxo-5,6-dihydrophenanthridin-2-yl)-N,N-dimethylacetamide hydrochloride results in increased positive regulation of cell death, in Pancreas, Cell Line, Tumor (PMID 31692907)
- N-(oxo-5,6-dihydrophenanthridin-2-yl)-N,N-dimethylacetamide hydrochloride results in increased positive regulation of cell death, in Mammary Glands, Human, Cell Line, Tumor (PMID 26022559)
- [[N-(oxo-5,6-dihydrophenanthridin-2-yl)-N,N-dimethylacetamide hydrochloride results in increased response to antineoplastic agent] which results in increased susceptibility to eprenetapopt] which results in increased positive regulation of cell death, in Mouth, Cell Line, Tumor (PMID 29416738)
- N-(oxo-5,6-dihydrophenanthridin-2-yl)-N,N-dimethylacetamide hydrochloride inhibits the reaction [ERCC6 gene mutant form results in increased positive regulation of cellular respiration] (PMID 25440059)
- SIRT1 promotes the reaction [N-(oxo-5,6-dihydrophenanthridin-2-yl)-N,N-dimethylacetamide hydrochloride inhibits the reaction [ERCC6 gene mutant form results in increased positive regulation of cellular respiration]], in Fibroblasts, Cell Line, Transformed (PMID 25440059)
- N-(oxo-5,6-dihydrophenanthridin-2-yl)-N,N-dimethylacetamide hydrochloride inhibits the reaction [Hydrogen Peroxide results in increased positive regulation of cellular senescence], in Endothelial Progenitor Cells, Cells, Cultured (PMID 30139380)
- SIRT1 protein promotes the reaction [N-(oxo-5,6-dihydrophenanthridin-2-yl)-N,N-dimethylacetamide hydrochloride inhibits the reaction [Hydrogen Peroxide results in increased positive regulation of cellular senescence]], in Endothelial Progenitor Cells, Cells, Cultured (PMID 30139380)
- N-(oxo-5,6-dihydrophenanthridin-2-yl)-N,N-dimethylacetamide hydrochloride inhibits the reaction [[Lipopolysaccharides co-treated with IFNG protein] results in increased positive regulation of cytolysis], in Microglia, Cell Line, Tumor (PMID 23011206)
- N-(oxo-5,6-dihydrophenanthridin-2-yl)-N,N-dimethylacetamide hydrochloride inhibits the reaction [ERCC6 gene mutant form results in decreased positive regulation of histone H3-K9 acetylation], in Fibroblasts, Cell Line, Transformed (PMID 25440059)
- N-(oxo-5,6-dihydrophenanthridin-2-yl)-N,N-dimethylacetamide hydrochloride results in increased positive regulation of histone H3-K9 acetylation, in Fibroblasts, Cell Line, Transformed (PMID 25440059)
